MNXR166738: 3-hydroxyindolin-2-one monooxygenase

Reaction: reduced [NADPH--hemoprotein reductase] + 3-hydroxyindolin-2-one + O2 = oxidized [NADPH--hemoprotein reductase] + 2-hydroxy-2H-1,4-benzoxazin-3(4H)-one + H2O
Not balanced or not checked.
Compounds:
- reduced [NADPH--hemoprotein reductase] (MNXM1090405; rheaG:11964)
- 3-hydroxyindolin-2-one (MNXM1367396; chebi:28536), C8H7NO2, charge 0, SMILES O=C1NC2=C(C=CC=C2)C1O
- O2 (MNXM735438; chebi:15379), O2, charge 0, SMILES O=O
- oxidized [NADPH--hemoprotein reductase] (MNXM1090406; rheaG:11965)
- 2-hydroxy-2H-1,4-benzoxazin-3(4H)-one (MNXM1426; chebi:63559), C8H7NO3, charge 0, SMILES O=C1NC2=C(C=CC=C2)OC1O
- H2O (WATER; mnx:WATER), H2O, charge 0, SMILES [H]O[H]
EC numbers: 1.14.14.109 (3-hydroxyindolin-2-one monooxygenase)

The same reaction in each source database:
- Rhea 31927: 3-hydroxyindolin-2-one + reduced [NADPH--hemoprotein reductase] + O2 = 2-hydroxy-2H-1,4-benzoxazin-3(4H)-one + oxidized [NADPH--hemoprotein reductase] + H2O + H(+)
